Ligand: ω-grammotoxin SIA
Type: peptide

Targets:
Cav2.1 [Cacna1a] (gating inhibitor, antagonist; pIC50 6.7-7.1; rat; PMID 9415720, 8394998)
Cav2.2 [Cacna1b] (gating inhibitor, antagonist; rat; PMID 9415720)